Pathway: L-arginine biosynthesis
Organism: Salmonella dublin (strain CT_02021853)

Class: Amino-acid biosynthesis

Regulator: Arginine repressor, gene argR (SeD_A3720), UniProt B5FIT8
  Location: Cytoplasm
  Function: Regulates arginine biosynthesis genes.

Sub-pathway: L-ornithine from N(2)-acetyl-L-ornithine (linear)
Step 1 of 1: Acetylornithine deacetylase, gene argE (SeD_A4525), UniProt B5FPX2, EC 3.5.1.16
  N(2)-acetyl-L-ornithine + H2O = L-ornithine + acetate [RHEA:15941]
  Cofactors: Zn(2+), Co(2+), glutathione
  Location: Cytoplasm
  Function: Catalyzes the hydrolysis of the amide bond of N(2)-acetylated L-amino acids. Cleaves the acetyl group from N-acetyl-L-ornithine to form L-ornithine, an intermediate in L-arginine biosynthesis pathway, and a branchpoint in the synthesis of polyamines.
  Evidence for the pathway: by sequence model

Sub-pathway: L-arginine from L-ornithine and carbamoyl phosphate
Step 2 of 3: Argininosuccinate synthase, gene argG (SeD_A3647), UniProt B5FI16, EC 6.3.4.5
  L-citrulline + L-aspartate + ATP = 2-(N(omega)-L-arginino)succinate + AMP + diphosphate + H(+) [RHEA:10932]
  Location: Cytoplasm
  Evidence for the pathway: by sequence model
Step 3 of 3: Argininosuccinate lyase, gene argH (SeD_A4528), UniProt B5FPX5, EC 4.3.2.1
  2-(N(omega)-L-arginino)succinate = fumarate + L-arginine [RHEA:24020]
  Location: Cytoplasm
  Evidence for the pathway: by sequence model

Sub-pathway: N(2)-acetyl-L-ornithine from L-glutamate
Step 2 of 4: Acetylglutamate kinase, gene argB (SeD_A4527), UniProt B5FPX4, EC 2.7.2.8
  N-acetyl-L-glutamate + ATP = N-acetyl-L-glutamyl 5-phosphate + ADP [RHEA:14629]
  Location: Cytoplasm
  Evidence for the pathway: by sequence model
